A KEGG ortholog group

[Functional classification]
- KEGG Orthology (KO) > Not Included in Pathway or Brite > Unclassified: signaling and cellular processes > Structural proteins

This ortholog is small membrane protein.
KEGG ortholog K09153

[Genes in model organisms]
- Mycobacterium tuberculosis H37Rv: Rv3632

[Cross-references]
- COG: COG2456
